Exopolysaccharide biosynthesis in Escherichia coli O157:H7

Class: Glycan metabolism

Member: Putative polysaccharide export protein wza, gene wza (Z3227), UniProt P0A931
  Location: Cell outer membrane; Multi-pass membrane protein
  Function: Probably involved in the export of the extracellular polysaccharide colanic acid from the cell to medium.
Member: Low molecular weight protein-tyrosine-phosphatase Wzb, gene wzb (Z3226), UniProt P0AAB3, EC 3.1.3.48
  O-phospho-L-tyrosyl-[protein] + H2O = L-tyrosyl-[protein] + phosphate [RHEA:10684]
Member: Tyrosine-protein kinase wzc, gene wzc (Z3224), UniProt Q8X7L9, EC 2.7.10.-
  L-tyrosyl-[protein] + ATP = O-phospho-L-tyrosyl-[protein] + ADP + H(+) [RHEA:10596]
  Regulation: Dephosphorylated and activated by wzb.
  Location: Cell inner membrane; Multi-pass membrane protein
  Function: Required for the extracellular polysaccharide colanic acid synthesis. The autophosphorylated form is inactive. Probably involved in the export of colanic acid from the cell to medium. Phosphorylates udg (By similarity).
